2-deoxy-D-ribose 1-phosphate degradation in Pyrobaculum neutrophilum (strain DSM 2338 / JCM 9278 / NBRC 100436 / V24Sta) (Thermoproteus neutrophilus)

Class: Carbohydrate degradation

Sub-pathway: D-glyceraldehyde 3-phosphate and acetaldehyde from 2-deoxy-alpha-D-ribose 1-phosphate
Step 2 of 2: Deoxyribose-phosphate aldolase, gene deoC (Tneu_0254), UniProt B1YB76, EC 4.1.2.4
  2-deoxy-D-ribose 5-phosphate = D-glyceraldehyde 3-phosphate + acetaldehyde [RHEA:12821]
  Location: Cytoplasm
  Evidence for the pathway: by sequence model
